Organism: Agrobacterium fabrum (strain C58 / ATCC 33970) (Agrobacterium tumefaciens (strain C58))

Sub-pathway: AMP from ADP
Step 1 of 1: Adenylate kinase, gene adk (Atu1926), UniProt Q8UE38, EC 2.7.4.3
  AMP + ATP = 2 ADP [RHEA:12973]
  Location: Cytoplasm
  Function: Catalyzes the reversible transfer of the terminal phosphate group between ATP and AMP. Plays an important role in cellular energy homeostasis and in adenine nucleotide metabolism.
  Evidence for the pathway: by sequence model

Sub-pathway: AMP from adenine
Step 1 of 1: Adenine phosphoribosyltransferase, gene apt (Atu2236), UniProt Q8UD91, EC 2.4.2.7
  AMP + diphosphate = 5-phospho-alpha-D-ribose 1-diphosphate + adenine [RHEA:16609]
  Location: Cytoplasm
  Function: Catalyzes a salvage reaction resulting in the formation of AMP, that is energically less costly than de novo synthesis.
  Evidence for the pathway: by sequence model

Pathway: AMP biosynthesis via salvage pathway (purine metabolism) in Agrobacterium fabrum (strain C58 / ATCC 33970) (Agrobacterium tumefaciens (strain C58)).
